Reaction: L-Valine-p-nitroanilide + H2O = L-valine + 4-nitroaniline
Not balanced or not checked.
Compounds:
- L-Valine-p-nitroanilide (MNXM168196; sabiorkM:27693)
- H2O (WATER; mnx:WATER), H2O, charge 0, SMILES [H]O[H]
- L-valine (MNXM199; chebi:57762), C5H11NO2, charge 0, SMILES CC(C)[C@H]([NH3+])C(=O)[O-]
- 4-nitroaniline (MNXM2087; chebi:17064), C6H6N2O2, charge 0, SMILES NC1=CC=C([N+](=O)[O-])C=C1

The same reaction in each source database:
- SABIO-RK: H2O + L-Valine-p-nitroanilide = L-Valine + 4-Nitroaniline

Names: bacterial leucyl aminopeptidase; aminopeptidase S
EC numbers: 3.4.11.10 (bacterial leucyl aminopeptidase); 3.4.11.24 (aminopeptidase S)
Source identifiers: SABIO-RK 12403
MetaNetX MNXR131294
